3-hydroxypyruvate (Homo sapiens): relations recorded in Recon X
These relations were computed from reaction records, so a cited paper may support only one of the underlying steps.

3-hydroxypyruvate is produced from L-serine [PMID 6469715, 9783918, 10347152, 10960483]; pyruvate [PMID 6469715, 9783918, 10347152, 10960483].
3-hydroxypyruvate is used to produce D-glycerate [PMID 2689175, 9038835]; glycerate [PMID 5635456, 14635115]; glycolaldehyde [PMID 3778681].